EC 1.3.5.2: dihydroorotate dehydrogenase (quinone)

Reaction catalysed:
- (S)-dihydroorotate + a quinone = orotate + a quinol
Other names: DHOD; DHOdehase; DHODH
Comments:
- This Class 2 dihydroorotate dehydrogenase enzyme contains FMN.
- The enzyme is found in eukaryotes in the mitochondrial membrane, in cyanobacteria, and in some Gram-negative and Gram-positive bacteria associated with the cytoplasmic membrane.
- The reaction is the only redox reaction in the de-novo biosynthesis of pyrimidine nucleotides.
- Class 1 dihydroorotate dehydrogenases use either fumarate (EC 1.3.98.1), NAD(+) (EC 1.3.1.14) or NADP(+) (EC 1.3.1.15) as electron acceptor.
- Formerly EC 1.3.99.11.
Class: Oxidoreductases (EC 1.-.-.-) > Acting on the CH-CH group of donors (EC 1.3.-.-) > With a quinone or related compound as acceptor (EC 1.3.5.-)
Rhea reactions: (S)-dihydroorotate + ubiquinone-8 = ubiquinol-8 + orotate (RHEA:28687); (S)-dihydroorotate + a ubiquinone = orotate + a ubiquinol (RHEA:28691); (S)-dihydroorotate + a quinone = orotate + a quinol (RHEA:30187)
Cofactors recorded on its proteins: FMN (393)
Pathways recorded on its proteins:
- Pyrimidine metabolism; UMP biosynthesis via de novo pathway; orotate from (S)-dihydroorotate (quinone route) (393)

Swiss-Prot proteins (393 in 393 organisms):
- Acaryochloris marina (strain MBIC 11017): pyrD (B0CA74)
- Acidithiobacillus ferrooxidans (strain ATCC 23270 / DSM 14882 / CIP 104768 / NCIMB 8455) (Ferrobacillus ferrooxidans (strain ATCC 23270)): pyrD (B7J5Q1)
- Acidithiobacillus ferrooxidans (strain ATCC 53993 / BNL-5-31) (Leptospirillum ferrooxidans (ATCC 53993)): pyrD (B5EL46)
- Acidovorax ebreus (strain TPSY) (Diaphorobacter sp. (strain TPSY)): pyrD (B9MIU2)
- Acidovorax sp. (strain JS42): pyrD (A1W7S6)
- Acinetobacter baumannii (strain AB0057): pyrD (B7I2L5)
- Acinetobacter baumannii (strain AB307-0294): pyrD (B7GZW7)
- Acinetobacter baumannii (strain ACICU): pyrD (B2HUT6)
- Acinetobacter baumannii (strain ATCC 17978 / DSM 105126 / CIP 53.77 / LMG 1025 / NCDC KC755 / 5377): pyrD (A3M6Y2)
- Acinetobacter baumannii (strain AYE): pyrD (B0V824)
- Acinetobacter baumannii (strain SDF): pyrD (B0VKB8)
- Acinetobacter baylyi (strain ATCC 33305 / BD413 / ADP1): pyrD (Q6FCL9)
- Actinobacillus pleuropneumoniae serotype 3 (strain JL03): pyrD (B0BP55)
- Actinobacillus pleuropneumoniae serotype 5b (strain L20): pyrD (A3N0D6)
- Actinobacillus pleuropneumoniae serotype 7 (strain AP76): pyrD (B3H1B5)
- Actinobacillus succinogenes (strain ATCC 55618 / DSM 22257 / CCUG 43843 / 130Z): pyrD (A6VP48)
- Aeromonas hydrophila subsp. hydrophila (strain ATCC 7966 / DSM 30187 / BCRC 13018 / CCUG 14551 / JCM 1027 / KCTC 2358 / NCIMB 9240 / NCTC 8049): pyrD (A0KKK9)
- Aeromonas salmonicida (strain A449): pyrD (A4SME2)
- Agrobacterium fabrum (strain C58 / ATCC 33970) (Agrobacterium tumefaciens (strain C58)): pyrD (A9CK85)
- Akkermansia muciniphila (strain ATCC BAA-835 / DSM 22959 / JCM 33894 / BCRC 81048 / CCUG 64013 / CIP 107961 / Muc): pyrD (B2UNA2)
- Albidiferax ferrireducens (strain ATCC BAA-621 / DSM 15236 / T118) (Rhodoferax ferrireducens): pyrD (Q21WC4)
- Aliivibrio fischeri (strain ATCC 700601 / ES114) (Vibrio fischeri): pyrD (Q5E5B6)
- Aliivibrio fischeri (strain MJ11) (Vibrio fischeri): pyrD (B5FE17)
- Aliivibrio salmonicida (strain LFI1238) (Vibrio salmonicida (strain LFI1238)): pyrD (B6ELD1)
- Alkalilimnicola ehrlichii (strain ATCC BAA-1101 / DSM 17681 / MLHE-1): pyrD (Q0A8M5)
- Anaeromyxobacter dehalogenans (strain 2CP-C): pyrD (Q2IQI6)
- Anaeromyxobacter dehalogenans (strain ATCC BAA-258 / DSM 21875 / 2CP-1): pyrD (B8JDF0)
- Anaeromyxobacter sp. (strain Fw109-5): pyrD (A7HD76)
- Anaeromyxobacter sp. (strain K): pyrD (B4UG99)
- Arabidopsis thaliana (Mouse-ear cress): PYRD (P32746)
- Aromatoleum aromaticum (strain DSM 19018 / LMG 30748 / EbN1) (Azoarcus sp. (strain EbN1)): pyrD (Q5P1A9)
- Arthrobacter sp. (strain FB24): pyrD (A0JX31)
- Azoarcus olearius: pyrD (A1K7M2)
- Azorhizobium caulinodans (strain ATCC 43989 / DSM 5975 / JCM 20966 / LMG 6465 / NBRC 14845 / NCIMB 13405 / ORS 571): pyrD (A8HZX8)
- Azotobacter vinelandii (strain DJ / ATCC BAA-1303): pyrD (C1DDY1)
- Bartonella bacilliformis (strain ATCC 35685 / KC583 / Herrer 020/F12,63): pyrD (A1URL3)
- Bartonella henselae (strain ATCC 49882 / DSM 28221 / CCUG 30454 / Houston 1) (Rochalimaea henselae): pyrD (Q6G4F7)
- Bartonella quintana (strain Toulouse) (Rochalimaea quintana): pyrD (Q6G159)
- Bartonella tribocorum (strain DSM 28219 / CCUG 45778 / CIP 105476 / IBS 506): pyrD (A9IQ81)
- Baumannia cicadellinicola subsp. Homalodisca coagulata: pyrD (Q1LT62)
- Bordetella avium (strain 197N): pyrD (Q2KW44)
- Bordetella bronchiseptica (strain ATCC BAA-588 / NCTC 13252 / RB50) (Alcaligenes bronchisepticus): pyrD (Q7WGE4)
- Bordetella parapertussis (strain 12822 / ATCC BAA-587 / NCTC 13253): pyrD (Q7W4W6)
- Bordetella pertussis (strain Tohama I / ATCC BAA-589 / NCTC 13251): pyrD (Q7VTR9)
- Bordetella petrii (strain ATCC BAA-461 / DSM 12804 / CCUG 43448 / CIP 107267 / Se-1111R): pyrD (A9I8M0)
- Bos taurus (Bovine): DHODH (Q5E9W3)
- Bradyrhizobium diazoefficiens (strain JCM 10833 / BCRC 13528 / IAM 13628 / NBRC 14792 / USDA 110): pyrD (Q89VA7)
- Bradyrhizobium sp. (strain BTAi1 / ATCC BAA-1182): pyrD (A5EA61)
- Bradyrhizobium sp. (strain ORS 278): pyrD (A4Z2G7)
- Brucella abortus (strain 2308): pyrD (Q2YPG3)
- Brucella abortus (strain S19): pyrD (B2S953)
- Brucella abortus biovar 1 (strain 9-941): pyrD (Q57F47)
- Brucella anthropi (strain ATCC 49188 / DSM 6882 / CCUG 24695 / JCM 21032 / LMG 3331 / NBRC 15819 / NCTC 12168 / Alc 37) (Ochrobactrum anthropi): pyrD (A6WVY1)
- Brucella canis (strain ATCC 23365 / NCTC 10854 / RM-666): pyrD (A9M7Z9)
- Brucella melitensis biotype 1 (strain ATCC 23456 / CCUG 17765 / NCTC 10094 / 16M): pyrD (Q8YFB1)
- Brucella melitensis biotype 2 (strain ATCC 23457): pyrD (C0RH28)
- Brucella ovis (strain ATCC 25840 / 63/290 / NCTC 10512): pyrD (A5VNQ1)
- Brucella suis (strain ATCC 23445 / NCTC 10510): pyrD (B0CJU0)
- Brucella suis biovar 1 (strain 1330): pyrD (Q8G2K8)
- Buchnera aphidicola subsp. Acyrthosiphon pisum (strain APS) (Acyrthosiphon pisum symbiotic bacterium): pyrD (P57443)
- Buchnera aphidicola subsp. Schizaphis graminum (strain Sg): pyrD (Q8K9I5)
- Burkholderia ambifaria (strain ATCC BAA-244 / DSM 16087 / CCUG 44356 / LMG 19182 / AMMD) (Burkholderia cepacia (strain AMMD)): pyrD (Q0BFR0)
- Burkholderia cenocepacia (strain ATCC BAA-245 / DSM 16553 / LMG 16656 / NCTC 13227 / J2315 / CF5610) (Burkholderia cepacia (strain J2315)): pyrD (B4E8N4)
- Burkholderia cenocepacia (strain HI2424): pyrD (A0K729)
- Burkholderia lata (strain ATCC 17760 / DSM 23089 / LMG 22485 / NCIMB 9086 / R18194 / 383): pyrD (Q39GX5)
- Burkholderia mallei (strain ATCC 23344): pyrD (Q62K45)
- Burkholderia mallei (strain NCTC 10229): pyrD (A2S374)
- Burkholderia mallei (strain NCTC 10247): pyrD (A3MJ98)
- Burkholderia mallei (strain SAVP1): pyrD (A1V4A5)
- Burkholderia multivorans (strain ATCC 17616 / 249): pyrD (A9AJX4)
- Burkholderia orbicola (strain AU 1054): pyrD (Q1BWM4)
- Burkholderia pseudomallei (strain 1106a): pyrD (A3NUS1)
- Burkholderia pseudomallei (strain 1710b): pyrD (Q3JSS8)
- Burkholderia pseudomallei (strain 668): pyrD (A3N925)
- Burkholderia pseudomallei (strain K96243): pyrD (Q63TV1)
- Burkholderia thailandensis (strain ATCC 700388 / DSM 13276 / CCUG 48851 / CIP 106301 / E264): pyrD (Q2SVL9)
- Candida albicans (strain SC5314 / ATCC MYA-2876) (Yeast): URA9 (Q874I4)
- Candida glabrata (strain ATCC 2001 / BCRC 20586 / JCM 3761 / NBRC 0622 / NRRL Y-65 / CBS 138) (Yeast) (Nakaseomyces glabratus): URA9 (Q6SZS5)
- Cellvibrio japonicus (strain Ueda107) (Pseudomonas fluorescens subsp. cellulosa): pyrD (B3PIL8)
- Cereibacter sphaeroides (strain ATCC 17023 / DSM 158 / JCM 6121 / CCUG 31486 / LMG 2827 / NBRC 12203 / NCIMB 8253 / ATH 2.4.1.) (Rhodobacter sphaeroides): pyrD (Q3IZ94)
- Cereibacter sphaeroides (strain ATCC 17029 / ATH 2.4.9) (Rhodobacter sphaeroides): pyrD (A3PN03)
- Cereibacter sphaeroides (strain KD131 / KCTC 12085) (Rhodobacter sphaeroides): pyrD (B9KNA2)
- Chelativorans sp. (strain BNC1): pyrD (Q11M76)
- Chloroflexus aurantiacus (strain ATCC 29364 / DSM 637 / Y-400-fl): pyrD (B9LHC1)
- Chloroflexus aurantiacus (strain ATCC 29366 / DSM 635 / J-10-fl): pyrD (A9WDI1)
- Christiangramia forsetii (strain DSM 17595 / CGMCC 1.15422 / KT0803) (Gramella forsetii): pyrD (A0M4D0)
- Chromobacterium violaceum (strain ATCC 12472 / DSM 30191 / JCM 1249 / CCUG 213 / NBRC 12614 / NCIMB 9131 / NCTC 9757 / MK): pyrD (Q7NX17)
- Citrobacter koseri (strain ATCC BAA-895 / CDC 4225-83 / SGSC4696): pyrD (A8AID4)
- Clavibacter michiganensis subsp. michiganensis (strain NCPPB 382): pyrD (A5CS38)
- Clavibacter sepedonicus (Clavibacter michiganensis subsp. sepedonicus): pyrD (B0RIK6)
- Colwellia psychrerythraea (strain 34H / ATCC BAA-681) (Vibrio psychroerythus): pyrD (Q480K7)
- Corynebacterium diphtheriae (strain ATCC 700971 / NCTC 13129 / Biotype gravis): pyrD (Q6NH79)
- Corynebacterium efficiens (strain DSM 44549 / YS-314 / AJ 12310 / JCM 11189 / NBRC 100395): pyrD (Q8FTC6)
- Corynebacterium glutamicum (strain ATCC 13032 / DSM 20300 / JCM 1318 / BCRC 11384 / CCUG 27702 / LMG 3730 / NBRC 12168 / NCIMB 10025 / NRRL B-2784 / 534): pyrD (Q8NQC0)
- Corynebacterium glutamicum (strain R): pyrD (A4QEA4)
- Corynebacterium striatum: pyrD (Q9FB59)
- Coxiella burnetii (strain CbuG_Q212) (Coxiella burnetii (strain Q212)): pyrD (B6J0A5)
- Coxiella burnetii (strain CbuK_Q154) (Coxiella burnetii (strain Q154)): pyrD (B6J754)
- Coxiella burnetii (strain Dugway 5J108-111): pyrD (A9KCF2)
- Coxiella burnetii (strain RSA 331 / Henzerling II): pyrD (A9NCV1)
- Coxiella burnetii (strain RSA 493 / Nine Mile phase I): pyrD (Q83CY0)
- Crocosphaera subtropica (strain ATCC 51142 / BH68) (Cyanothece sp. (strain ATCC 51142)): pyrD (B1WUM4)
- Cronobacter sakazakii (strain ATCC BAA-894) (Enterobacter sakazakii): pyrD (A7MEW0)
- Cupriavidus metallidurans (strain ATCC 43123 / DSM 2839 / NBRC 102507 / CH34) (Ralstonia metallidurans): pyrD (Q1LP27)
- Cupriavidus necator (strain ATCC 17699 / DSM 428 / KCTC 22496 / NCIMB 10442 / H16 / Stanier 337) (Ralstonia eutropha): pyrD (Q0KBT4)
- Cupriavidus pinatubonensis (strain JMP 134 / LMG 1197) (Cupriavidus necator (strain JMP 134)): pyrD (Q472J6)
- Cupriavidus taiwanensis (strain DSM 17343 / BCRC 17206 / CCUG 44338 / CIP 107171 / LMG 19424 / R1) (Ralstonia taiwanensis (strain LMG 19424)): pyrD (B3R4T0)
- Cyanothece sp. (strain PCC 7425 / ATCC 29141): pyrD (B8HW33)
- Cyclocybe aegerita (Black poplar mushroom) (Agrocybe aegerita): URA1 (P28294)
- Dechloromonas aromatica (strain RCB): pyrD (Q47GW1)
- Deinococcus deserti (strain DSM 17065 / CIP 109153 / LMG 22923 / VCD115): pyrD (C1CX89)
- Deinococcus geothermalis (strain DSM 11300 / CIP 105573 / AG-3a): pyrD (Q1J132)
- Deinococcus radiodurans (strain ATCC 13939 / DSM 20539 / JCM 16871 / CCUG 27074 / LMG 4051 / NBRC 15346 / NCIMB 9279 / VKM B-1422 / R1): pyrD (Q9RX14)
- Delftia acidovorans (strain DSM 14801 / SPH-1): pyrD (A9BWU2)
- Dichelobacter nodosus (strain VCS1703A): pyrD (A5EV79)
- Drosophila melanogaster (Fruit fly): Dhod (P32748)
- Ectopseudomonas mendocina (strain ymp) (Pseudomonas mendocina): pyrD (A4XWQ0)
- Edwardsiella ictaluri (strain 93-146): pyrD (C5BD71)
- Enterobacter sp. (strain 638): pyrD (A4W8V7)
- Eremothecium gossypii (strain ATCC 10895 / CBS 109.51 / FGSC 9923 / NRRL Y-1056) (Yeast) (Ashbya gossypii): URA9 (Q75CE1)
- Erwinia tasmaniensis (strain DSM 17950 / CFBP 7177 / CIP 109463 / NCPPB 4357 / Et1/99): pyrD (B2VC84)
- Erythrobacter litoralis (strain HTCC2594): pyrD (Q2N6N6)
- Escherichia coli (strain 55989 / EAEC): pyrD (B7LE45)
- Escherichia coli (strain ATCC 8739 / DSM 1576 / NBRC 3972 / NCIMB 8545 / WDCM 00012 / Crooks): pyrD (B1IVY7)
- Escherichia coli (strain K12 / DH10B): pyrD (B1X8P9)
- Escherichia coli (strain K12 / MC4100 / BW2952): pyrD (C4ZQ71)
- Escherichia coli (strain K12): pyrD (P0A7E1)
- Escherichia coli (strain SE11): pyrD (B6I919)
- Escherichia coli (strain SMS-3-5 / SECEC): pyrD (B1LJR7)
- Escherichia coli (strain UTI89 / UPEC): pyrD (Q1RDR9)
- Escherichia coli O127:H6 (strain E2348/69 / EPEC): pyrD (B7UN24)
- Escherichia coli O139:H28 (strain E24377A / ETEC): pyrD (A7ZK49)
- Escherichia coli O157:H7: pyrD (P0A7E2)
- Escherichia coli O157:H7 (strain EC4115 / EHEC): pyrD (B5YT76)
- Escherichia coli O17:K52:H18 (strain UMN026 / ExPEC): pyrD (B7N3A7)
- Escherichia coli O1:K1 / APEC: pyrD (A1A9L5)
- Escherichia coli O45:K1 (strain S88 / ExPEC): pyrD (B7MHP7)
- Escherichia coli O6:H1 (strain CFT073 / ATCC 700928 / UPEC): pyrD (Q8FJ91)
- Escherichia coli O6:K15:H31 (strain 536 / UPEC): pyrD (Q0TJB6)
- Escherichia coli O7:K1 (strain IAI39 / ExPEC): pyrD (B7NM29)
- Escherichia coli O8 (strain IAI1): pyrD (B7M874)
- Escherichia coli O81 (strain ED1a): pyrD (B7MS56)
- Escherichia coli O9:H4 (strain HS): pyrD (A7ZYP7)
- Escherichia fergusonii (strain ATCC 35469 / DSM 13698 / CCUG 18766 / IAM 14443 / JCM 21226 / LMG 7866 / NBRC 102419 / NCTC 12128 / CDC 0568-73): pyrD (B7LNV5)
- Flavobacterium johnsoniae (strain ATCC 17061 / DSM 2064 / JCM 8514 / BCRC 14874 / CCUG 350202 / NBRC 14942 / NCIMB 11054 / UW101) (Cytophaga johnsonae): pyrD (A5FHT2)
- Flavobacterium lutescens: pyrD (Q9F1U7)
- Flavobacterium psychrophilum (strain ATCC 49511 / DSM 21280 / CIP 103535 / JIP02/86): pyrD (A6H0L5)
- Gillisella ampelina (strain ATCC BAA-846 / DSM 112012 / S4) (Agrobacterium vitis): pyrD (B9JR03)
- Glaesserella parasuis serovar 5 (strain SH0165) (Haemophilus parasuis): pyrD (B8F848)
- Gloeobacter violaceus (strain ATCC 29082 / PCC 7421): pyrD (Q7NC99)
- Gloeothece citriformis (strain PCC 7424) (Cyanothece sp. (strain PCC 7424)): pyrD (B7KIU7)
- Haemophilus ducreyi (strain 35000HP / ATCC 700724): pyrD (Q7VL56)
- Haemophilus influenzae (strain 86-028NP): pyrD (Q4QKB5)
- Haemophilus influenzae (strain ATCC 51907 / DSM 11121 / KW20 / Rd): pyrD (P45477)
- Haemophilus influenzae (strain PittEE): pyrD (A5UC11)
- Haemophilus influenzae (strain PittGG): pyrD (A5UEP8)
- Hahella chejuensis (strain KCTC 2396): pyrD (Q2SCG9)
- Haloarcula marismortui (strain ATCC 43049 / DSM 3752 / JCM 8966 / VKM B-1809) (Halobacterium marismortui): pyrD (Q5UYF1)
- Halobacterium salinarum (strain ATCC 29341 / DSM 671 / R1): pyrD (B0R808)
- Halobacterium salinarum (strain ATCC 700922 / JCM 11081 / NRC-1) (Halobacterium halobium): pyrD (Q9HMK2)
- Halorhodospira halophila (strain DSM 244 / SL1) (Ectothiorhodospira halophila (strain DSM 244 / SL1)): pyrD (A1WTJ3)
- Hamiltonella defensa subsp. Acyrthosiphon pisum (strain 5AT): pyrD (C4K4A3)
- Helicobacter acinonychis (strain Sheeba): pyrD (Q17WU9)
- Helicobacter pylori (strain ATCC 700392 / 26695) (Campylobacter pylori): pyrD (O25655)
- Helicobacter pylori (strain DSM 105292 / G27): pyrD (B5Z6I2)
- Helicobacter pylori (strain HPAG1): pyrD (Q1CU70)
- Helicobacter pylori (strain J99 / ATCC 700824) (Campylobacter pylori J99): pyrD (Q9ZM11)
- Helicobacter pylori (strain P12): pyrD (B6JL11)
- Helicobacter pylori (strain Shi470): pyrD (B2USR9)
- Herminiimonas arsenicoxydans: pyrD (A4G7T7)
- Homo sapiens (Human): DHODH (Q02127)
- Idiomarina loihiensis (strain ATCC BAA-735 / DSM 15497 / L2-TR): pyrD (Q5QX65)
- Janthinobacterium sp. (strain Marseille) (Minibacterium massiliensis): pyrD (A6T106)
- Kineococcus radiotolerans (strain ATCC BAA-149 / DSM 14245 / SRS30216): pyrD (A6WD43)
- Klebsiella pneumoniae subsp. pneumoniae (strain ATCC 700721 / MGH 78578): pyrD (A6T739)
- Klebsiella variicola (strain 342) (Klebsiella pneumoniae): pyrD (B5XY59)
- Kluyveromyces lactis (strain ATCC 8585 / CBS 2359 / DSM 70799 / NBRC 1267 / NRRL Y-1140 / WM37) (Yeast) (Candida sphaerica): URA9 (Q6CTX8)
- Kluyveromyces marxianus (Yeast) (Candida kefyr): URA9 (Q6SZS6)
- Kocuria rhizophila (strain ATCC 9341 / DSM 348 / NBRC 103217 / DC2201): pyrD (B2GHT4)
- Lachancea kluyveri (strain ATCC 58438 / CBS 3082 / BCRC 21498 / NBRC 1685 / JCM 7257 / NCYC 543 / NRRL Y-12651) (Yeast) (Saccharomyces kluyveri): URA9 (Q6V3W9)
- Legionella pneumophila (strain Corby): pyrD (A5ICX8)
- Legionella pneumophila (strain Lens): pyrD (Q5WVN0)
- Legionella pneumophila (strain Paris): pyrD (Q5X496)
- Legionella pneumophila subsp. pneumophila (strain Philadelphia 1 / ATCC 33152 / DSM 7513): pyrD (Q5ZUH7)
- Leifsonia xyli subsp. xyli (strain CTCB07): pyrD (Q6AE78)
- Leptothrix cholodnii (strain ATCC 51168 / LMG 8142 / SP-6) (Leptothrix discophora (strain SP-6)): pyrD (B1Y3C1)
- Mannheimia succiniciproducens (strain KCTC 0769BP / MBEL55E): pyrD (Q65TR8)
- Marinobacter nauticus (strain ATCC 700491 / DSM 11845 / VT8) (Marinobacter aquaeolei): pyrD (A1TZG0)
- Marinomonas sp. (strain MWYL1): pyrD (A6VW35)
- Mesorhizobium japonicum (strain LMG 29417 / CECT 9101 / MAFF 303099) (Mesorhizobium loti (strain MAFF 303099)): pyrD (Q98B89)
- Methylacidiphilum infernorum (isolate V4) (Methylokorus infernorum (strain V4)): pyrD (B3DX48)
- Methylibium petroleiphilum (strain ATCC BAA-1232 / LMG 22953 / PM1): pyrD (A2SHQ5)
- Methylobacillus flagellatus (strain ATCC 51484 / DSM 6875 / VKM B-1610 / KT): pyrD (Q1H411)
- Methylobacterium nodulans (strain LMG 21967 / CNCM I-2342 / ORS 2060): pyrD (B8ID11)
- Methylococcus capsulatus (strain ATCC 33009 / NCIMB 11132 / Bath): pyrD (Q609J2)
- Methylorubrum extorquens (strain CM4 / NCIMB 13688) (Methylobacterium extorquens): pyrD (B7KZJ5)
- Mus musculus (Mouse): Dhodh (O35435)
- Mycobacterium bovis (strain ATCC BAA-935 / AF2122/97): pyrD (P65909)
- Mycobacterium bovis (strain BCG / Pasteur 1173P2): pyrD (A1KKI2)
- Mycobacterium bovis (strain BCG / Tokyo 172 / ATCC 35737 / TMC 1019): pyrD (C1AQ55)
- Mycobacterium leprae (strain TN): pyrD (P46727)
- Mycobacterium marinum (strain ATCC BAA-535 / M): pyrD (B2HFZ1)
- Mycobacterium sp. (strain JLS): pyrD (A3Q1C6)
- Mycobacterium sp. (strain KMS): pyrD (A1UHW0)
- Mycobacterium sp. (strain MCS): pyrD (Q1B765)
- Mycobacterium tuberculosis (strain ATCC 25177 / H37Ra): pyrD (A5U4G5)
- Mycobacterium tuberculosis (strain ATCC 25618 / H37Rv): pyrD (P9WHL1)
- Mycobacterium tuberculosis (strain CDC 1551 / Oshkosh): pyrD (P9WHL0)
- Mycobacterium ulcerans (strain Agy99): pyrD (A0PQW5)
- Mycobacteroides abscessus (strain ATCC 19977 / DSM 44196 / CCUG 20993 / CIP 104536 / JCM 13569 / NCTC 13031 / TMC 1543 / L948) (Mycobacterium abscessus): pyrD (B1MPD4)
- Mycolicibacterium gilvum (strain PYR-GCK) (Mycobacterium gilvum (strain PYR-GCK)): pyrD (A4TB97)
- Mycolicibacterium paratuberculosis (strain ATCC BAA-968 / K-10) (Mycobacterium paratuberculosis): pyrD (Q73YS2)
- Mycolicibacterium smegmatis (strain ATCC 700084 / mc(2)155) (Mycobacterium smegmatis): pyrD (A0QZY9)
- Mycolicibacterium vanbaalenii (strain DSM 7251 / JCM 13017 / BCRC 16820 / KCTC 9966 / NRRL B-24157 / PYR-1) (Mycobacterium vanbaalenii): pyrD (A1TAT2)
- Myxococcus xanthus (strain DK1622): pyrD (Q1D7Y6)
- Natronomonas pharaonis (strain ATCC 35678 / DSM 2160 / CIP 103997 / JCM 8858 / NBRC 14720 / NCIMB 2260 / Gabara) (Halobacterium pharaonis): pyrD (Q3IU78)
- Nautilia profundicola (strain ATCC BAA-1463 / DSM 18972 / AmH): pyrD (B9L9P6)
- Neisseria gonorrhoeae (strain ATCC 700825 / FA 1090): pyrD (Q5F605)
- Neisseria meningitidis serogroup A / serotype 4A (strain DSM 15465 / Z2491): pyrD (Q9JX66)
- Neisseria meningitidis serogroup B (strain ATCC BAA-335 / MC58): pyrD (Q9K1D7)
- Neisseria meningitidis serogroup C (strain 053442): pyrD (A9M3G1)
- Neisseria meningitidis serogroup C / serotype 2a (strain ATCC 700532 / DSM 15464 / FAM18): pyrD (A1KRQ4)
- Nitratiruptor sp. (strain SB155-2): pyrD (A6Q2V6)
- Nitrosomonas europaea (strain ATCC 19718 / CIP 103999 / KCTC 2705 / NBRC 14298): pyrD (Q82ST3)
- Nitrosomonas eutropha (strain DSM 101675 / C91 / Nm57): pyrD (Q0AIB4)
- Nitrosospira multiformis (strain ATCC 25196 / NCIMB 11849 / C 71): pyrD (Q2Y5H8)
- Nocardia farcinica (strain IFM 10152): pyrD (Q5YVM8)
- Nocardioides sp. (strain ATCC BAA-499 / JS614): pyrD (A1SJF2)
- Nostoc punctiforme (strain ATCC 29133 / PCC 73102): pyrD (B2IU79)
- Nostoc sp. (strain PCC 7120 / SAG 25.82 / UTEX 2576): pyrD (Q8YPC6)
- Novosphingobium aromaticivorans (strain ATCC 700278 / DSM 12444 / CCUG 56034 / CIP 105152 / NBRC 16084 / F199): pyrD (Q2GBY1)
- Oryza sativa subsp. japonica (Rice): PYRD (Q7XKC8)
- Paraburkholderia phymatum (strain DSM 17167 / CIP 108236 / LMG 21445 / STM815) (Burkholderia phymatum): pyrD (B2JKL9)
- Paraburkholderia xenovorans (strain LB400): pyrD (Q13ZM3)
- Paracidovorax citrulli (strain AAC00-1) (Acidovorax citrulli): pyrD (A1TPZ2)
- Parasynechococcus marenigrum (strain WH8102): pyrD (Q7U3U2)
- Parvibaculum lavamentivorans (strain DS-1 / DSM 13023 / NCIMB 13966): pyrD (A7HQ77)
- Pasteurella multocida (strain Pm70): pyrD (P57858)
- Pectobacterium atrosepticum (strain SCRI 1043 / ATCC BAA-672) (Erwinia carotovora subsp. atroseptica): pyrD (Q6D456)
- Pectobacterium carotovorum subsp. carotovorum (strain PC1): pyrD (C6DFC0)
- Photobacterium profundum (strain SS9): pyrD (Q6LRA2)
- Photorhabdus laumondii subsp. laumondii (strain DSM 15139 / CIP 105565 / TT01) (Photorhabdus luminescens subsp. laumondii): pyrD (Q7N617)
- Plasmodium falciparum (isolate 3D7): PFF0160c (Q08210)
- Polaromonas naphthalenivorans (strain CJ2): pyrD (A1VQJ1)
- Polaromonas sp. (strain JS666 / ATCC BAA-500): pyrD (Q129L9)
- Polynucleobacter asymbioticus (strain DSM 18221 / CIP 109841 / QLW-P1DMWA-1) (Polynucleobacter necessarius subsp. asymbioticus): pyrD (A4SWU5)
- Polynucleobacter necessarius subsp. necessarius (strain STIR1): pyrD (B1XV77)
- Pongo abelii (Sumatran orangutan) (Pongo pygmaeus abelii): DHODH (Q5R6X6)
- Prochlorococcus marinus (strain MIT 9313): pyrD (Q7V473)
- Proteus mirabilis (strain HI4320): pyrD (B4EVC3)
- Pseudarthrobacter chlorophenolicus (strain ATCC 700700 / DSM 12829 / CIP 107037 / JCM 12360 / KCTC 9906 / NCIMB 13794 / A6) (Arthrobacter chlorophenolicus): pyrD (B8H8Q4)
- Pseudoalteromonas atlantica (strain T6c / ATCC BAA-1087): pyrD (Q15UB7)
- Pseudoalteromonas translucida (strain TAC 125): pyrD (Q3IGZ1)
- Pseudomonas aeruginosa (strain ATCC 15692 / DSM 22644 / CIP 104116 / JCM 14847 / LMG 12228 / 1C / PRS 101 / PAO1): pyrD (Q9HZF8)
- Pseudomonas aeruginosa (strain LESB58): pyrD (B7UWL8)
- Pseudomonas aeruginosa (strain UCBPP-PA14): pyrD (Q02PL5)
- Pseudomonas entomophila (strain DSM 28517 / CCUG 61470 / CECT 7985 / L48): pyrD (Q1ICL4)
- Pseudomonas fluorescens (strain ATCC BAA-477 / NRRL B-23932 / Pf-5): pyrD (Q4KFI7)
- Pseudomonas fluorescens (strain Pf0-1): pyrD (Q3KFC7)
- Pseudomonas fluorescens (strain SBW25): pyrD (C3K017)
- Pseudomonas paraeruginosa (strain DSM 24068 / PA7) (Pseudomonas aeruginosa (strain PA7)): pyrD (A6V325)
- Pseudomonas putida (strain ATCC 47054 / DSM 6125 / CFBP 8728 / NCIMB 11950 / KT2440): pyrD (Q88L40)
- Pseudomonas putida (strain GB-1): pyrD (B0KG90)
- Pseudomonas putida (strain W619): pyrD (B1J5B5)
- Pseudomonas savastanoi pv. phaseolicola (strain 1448A / Race 6) (Pseudomonas syringae pv. phaseolicola (strain 1448A / Race 6)): pyrD (Q48JY0)
- Pseudomonas syringae pv. syringae (strain B728a): pyrD (Q4ZUM3)
- Pseudomonas syringae pv. tomato (strain ATCC BAA-871 / DC3000): pyrD (Q883P1)
- Psychrobacter arcticus (strain DSM 17307 / VKM B-2377 / 273-4): pyrD (Q4FS74)
- Psychrobacter cryohalolentis (strain ATCC BAA-1226 / DSM 17306 / VKM B-2378 / K5): pyrD (Q1QBS1)
- Psychrobacter sp. (strain PRwf-1): pyrD (A5WDZ3)
- Psychromonas ingrahamii (strain DSM 17664 / CCUG 51855 / 37): pyrD (A1SX25)
- Ralstonia nicotianae (strain ATCC BAA-1114 / GMI1000) (Ralstonia solanacearum): pyrD (Q8XYY7)
- Rattus norvegicus (Rat): Dhodh (Q63707)
- Rhizobium etli (strain ATCC 51251 / DSM 11541 / JCM 21823 / NBRC 15573 / CFN 42): pyrD (Q2KCS8)
- Rhizobium etli (strain CIAT 652): pyrD (B3PNN8)
- Rhizobium johnstonii (strain DSM 114642 / LMG 32736 / 3841) (Rhizobium leguminosarum bv. viciae): pyrD (Q1MLT8)
- Rhizobium leguminosarum bv. trifolii (strain WSM2304): pyrD (B5ZPH6)
- Rhizobium meliloti (strain 1021) (Ensifer meliloti) (Sinorhizobium meliloti): pyrD (Q92S77)
- Rhizobium rhizogenes (strain K84 / ATCC BAA-868) (Agrobacterium radiobacter): pyrD (B9J901)
- Rhodococcus erythropolis (strain PR4 / NBRC 100887): pyrD (C0ZZY4)
- Rhodococcus opacus (strain B4): pyrD (C1ASU1)
- Rhodopseudomonas palustris (strain ATCC BAA-98 / CGA009): pyrD (Q6NBN1)
- Rhodopseudomonas palustris (strain BisA53): pyrD (Q07TQ6)
- Rhodopseudomonas palustris (strain BisB5): pyrD (Q13D13)
- Rhodopseudomonas palustris (strain HaA2): pyrD (Q2IR55)
- Rhodopseudomonas palustris (strain TIE-1): pyrD (B3QEE3)
- Rhodospirillum rubrum (strain ATCC 11170 / ATH 1.1.1 / DSM 467 / LMG 4362 / NCIMB 8255 / S1): pyrD (Q2RX27)
- Rippkaea orientalis (strain PCC 8801 / RF-1) (Cyanothece sp. (strain PCC 8801)): pyrD (B7JXU8)
- Roseiflexus castenholzii (strain DSM 13941 / HLO8): pyrD (A7NLW9)
- Roseiflexus sp. (strain RS-1): pyrD (A5UX75)
- Saccharophagus degradans (strain 2-40 / ATCC 43961 / DSM 17024): pyrD (Q21JW9)
- Salinispora arenicola (strain CNS-205): pyrD (A8LY18)
- Salinispora tropica (strain ATCC BAA-916 / DSM 44818 / JCM 13857 / NBRC 105044 / CNB-440): pyrD (A4X619)
- Salmonella agona (strain SL483): pyrD (B5F1U2)
- Salmonella arizonae (strain ATCC BAA-731 / CDC346-86 / RSK2980): pyrD (A9MHU3)
- Salmonella choleraesuis (strain SC-B67): pyrD (Q57QU4)
- Salmonella dublin (strain CT_02021853): pyrD (B5FQY8)
- Salmonella enteritidis PT4 (strain P125109): pyrD (B5QZE8)
- Salmonella gallinarum (strain 287/91 / NCTC 13346): pyrD (B5R8M3)
- Salmonella heidelberg (strain SL476): pyrD (B4TDY5)
- Salmonella newport (strain SL254): pyrD (B4T1Y8)
- Salmonella paratyphi A (strain AKU_12601): pyrD (B5BBM2)
- Salmonella paratyphi A (strain ATCC 9150 / SARB42): pyrD (Q5PGE0)
- Salmonella paratyphi B (strain ATCC BAA-1250 / SPB7): pyrD (A9N6Y4)
- Salmonella paratyphi C (strain RKS4594): pyrD (C0PVS5)
- Salmonella schwarzengrund (strain CVM19633): pyrD (B4TRW8)
- Salmonella typhi: pyrD (Q8Z7S9)
- Salmonella typhimurium (strain LT2 / SGSC1412 / ATCC 700720): pyrD (P25468)
- Schizosaccharomyces pombe (strain 972 / ATCC 24843) (Fission yeast): ura3 (P32747)
- Serratia proteamaculans (strain 568): pyrD (A8GCK4)
- Shewanella amazonensis (strain ATCC BAA-1098 / SB2B): pyrD (A1S5Z4)
- Shewanella baltica (strain OS155 / ATCC BAA-1091): pyrD (A3D5B9)
- Shewanella baltica (strain OS185): pyrD (A6WP30)
- Shewanella baltica (strain OS195): pyrD (A9L4D0)
- Shewanella baltica (strain OS223): pyrD (B8E984)
- Shewanella denitrificans (strain OS217 / ATCC BAA-1090 / DSM 15013): pyrD (Q12NG2)
- Shewanella frigidimarina (strain NCIMB 400): pyrD (Q081J9)
- Shewanella halifaxensis (strain HAW-EB4): pyrD (B0TIY0)
- Shewanella loihica (strain ATCC BAA-1088 / PV-4): pyrD (A3QDX8)
- Shewanella oneidensis (strain ATCC 700550 / JCM 31522 / CIP 106686 / LMG 19005 / NCIMB 14063 / MR-1): pyrD (Q8EDZ8)
- Shewanella pealeana (strain ATCC 700345 / ANG-SQ1): pyrD (A8H3X8)
- Shewanella piezotolerans (strain WP3 / JCM 13877): pyrD (B8CPG0)
- Shewanella putrefaciens (strain CN-32 / ATCC BAA-453): pyrD (A4Y7I2)
- Shewanella sediminis (strain HAW-EB3): pyrD (A8FW61)
- Shewanella sp. (strain ANA-3): pyrD (A0KW50)
- Shewanella sp. (strain MR-4): pyrD (Q0HJL0)
- Shewanella sp. (strain MR-7): pyrD (Q0HVV6)
- Shewanella sp. (strain W3-18-1): pyrD (A1RJ06)
- Shewanella woodyi (strain ATCC 51908 / MS32): pyrD (B1KDM8)
- Shigella boydii serotype 18 (strain CDC 3083-94 / BS512): pyrD (B2TUD4)
- Shigella boydii serotype 4 (strain Sb227): pyrD (Q31YK8)
- Shigella dysenteriae serotype 1 (strain Sd197): pyrD (Q32HW1)
- Shigella flexneri: pyrD (Q83RX6)
- Shigella flexneri serotype 5b (strain 8401): pyrD (Q0T689)
- Shigella sonnei (strain Ss046): pyrD (Q3Z3H6)
- Sinorhizobium fredii (strain NBRC 101917 / NGR234): pyrD (C3MFT0)
- Sinorhizobium medicae (strain WSM419) (Ensifer medicae): pyrD (A6U5U0)
- Sodalis glossinidius (strain morsitans): pyrD (Q2NU82)
- Sphingopyxis alaskensis (strain DSM 13593 / LMG 18877 / RB2256) (Sphingomonas alaskensis): pyrD (Q1GVC1)
- Stenotrophomonas maltophilia (strain K279a): pyrD (B2FPI7)
- Stenotrophomonas maltophilia (strain R551-3): pyrD (B4STK4)
- Streptomyces avermitilis (strain ATCC 31267 / DSM 46492 / JCM 5070 / NBRC 14893 / NCIMB 12804 / NRRL 8165 / MA-4680): pyrD (Q827Q6)
- Streptomyces coelicolor (strain ATCC BAA-471 / A3(2) / M145): pyrD (Q9KXR7)
- Streptomyces griseus subsp. griseus (strain JCM 4626 / CBS 651.72 / NBRC 13350 / KCC S-0626 / ISP 5235): pyrD (B1W464)
- Stutzerimonas stutzeri (strain A1501) (Pseudomonas stutzeri): pyrD (A4VM41)
- Sulfurimonas denitrificans (strain ATCC 33889 / DSM 1251) (Thiomicrospira denitrificans (strain ATCC 33889 / DSM 1251)): pyrD (Q30R79)
- Sulfurovum sp. (strain NBC37-1): pyrD (A6Q8G0)
- Synechococcus elongatus (strain ATCC 33912 / PCC 7942 / FACHB-805) (Anacystis nidulans R2): pyrD (Q31RJ7)
- Synechococcus sp. (strain ATCC 27144 / PCC 6301 / SAUG 1402/1) (Anacystis nidulans): pyrD (Q5N2Q8)
- Synechococcus sp. (strain JA-2-3B'a(2-13)) (Cyanobacteria bacterium Yellowstone B-Prime): pyrD (Q2JJF3)
- Synechococcus sp. (strain JA-3-3Ab) (Cyanobacteria bacterium Yellowstone A-Prime): pyrD (Q2JRL7)
- Synechocystis sp. (strain ATCC 27184 / PCC 6803 / Kazusa): pyrD (P74782)
- Teredinibacter turnerae (strain ATCC 39867 / T7901): pyrD (C5BKZ2)
- Thermobifida fusca (strain YX): pyrD (Q47RF2)
- Thermosynechococcus vestitus (strain NIES-2133 / IAM M-273 / BP-1): pyrD (Q8DLB7)
- Thermus thermophilus (strain ATCC 27634 / DSM 579 / HB8): pyrD (Q5SK69)
- Thermus thermophilus (strain ATCC BAA-163 / DSM 7039 / HB27): pyrD (Q72KU3)
- Thiobacillus denitrificans (strain ATCC 25259 / T1): pyrD (Q3SL21)
- Trichodesmium erythraeum (strain IMS101): pyrD (Q113R9)
- Trichormus variabilis (strain ATCC 29413 / PCC 7937) (Anabaena variabilis): pyrD (Q3MDU0)
- Verminephrobacter eiseniae (strain EF01-2): pyrD (A1WJ81)
- Vibrio atlanticus (strain LGP32) (Vibrio splendidus (strain Mel32)): pyrD (B7VNK9)
- Vibrio campbellii (strain ATCC BAA-1116): pyrD (A7N0L2)
- Vibrio cholerae serotype O1 (strain ATCC 39315 / El Tor Inaba N16961): pyrD (Q9KRZ2)
- Vibrio cholerae serotype O1 (strain ATCC 39541 / Classical Ogawa 395 / O395): pyrD (A5F839)
- Vibrio cholerae serotype O1 (strain M66-2): pyrD (C3LMH4)
- Vibrio parahaemolyticus serotype O3:K6 (strain RIMD 2210633): pyrD (Q87PB7)
- Vibrio vulnificus (strain CMCP6): pyrD (Q8D9G5)
- Vibrio vulnificus (strain YJ016): pyrD (Q7MKX3)
- Wigglesworthia glossinidia brevipalpis: pyrD (Q8D370)
- Xanthobacter versatilis: pyrD (A7IBC2)
- Xanthomonas campestris pv. campestris (strain 8004): pyrD (Q4UTX5)
- Xanthomonas campestris pv. campestris (strain ATCC 33913 / DSM 3586 / NCPPB 528 / LMG 568 / P 25): pyrD (Q8P9R0)
- Xanthomonas campestris pv. campestris (strain B100): pyrD (B0RTS3)
- Xanthomonas citri pv. citri (strain 306): pyrD (Q8PLJ2)
- Xanthomonas euvesicatoria pv. vesicatoria (strain 85-10) (Xanthomonas campestris pv. vesicatoria): pyrD (Q3BUJ7)
- Xanthomonas oryzae pv. oryzae (strain KACC10331 / KXO85): pyrD (Q5H0N0)
- Xanthomonas oryzae pv. oryzae (strain MAFF 311018): pyrD (Q2P3M0)
- Xanthomonas oryzae pv. oryzae (strain PXO99A): pyrD (B2SLB9)
- Xylella fastidiosa (strain 9a5c): pyrD (Q9PAE7)
- Xylella fastidiosa (strain M12): pyrD (B0U5I1)
- Xylella fastidiosa (strain M23): pyrD (B2I9T5)
- Xylella fastidiosa (strain Temecula1 / ATCC 700964): pyrD (Q87A77)
- Yersinia enterocolitica serotype O:8 / biotype 1B (strain NCTC 13174 / 8081): pyrD (A1JMP8)
- Yersinia pestis: pyrD (Q8ZG91)
- Yersinia pestis (strain Pestoides F): pyrD (A4TMZ3)
- Yersinia pestis bv. Antiqua (strain Angola): pyrD (A9R7L2)
- Yersinia pestis bv. Antiqua (strain Antiqua): pyrD (Q1CA44)
- Yersinia pestis bv. Antiqua (strain Nepal516): pyrD (Q1CGJ0)
- Yersinia pseudotuberculosis serotype I (strain IP32953): pyrD (Q66CG4)
- Yersinia pseudotuberculosis serotype IB (strain PB1/+): pyrD (B2JYR8)
- Yersinia pseudotuberculosis serotype O:1b (strain IP 31758): pyrD (A7FJU2)
- Yersinia pseudotuberculosis serotype O:3 (strain YPIII): pyrD (B1JQS0)
